MNXR204264: reaction in the MetaNetX namespace

Reaction: FADH2 (MNXM1105762) [side 1] + (9Z)-hexadecenoyl-CoA (MNXM1364251) [side 2] = FAD (MNXM1364149) [side 1] + R group 1 Coenzyme A (MNXM1563864) [side 2]
Not balanced or not checked. Transport between compartments.

The same reaction in each source database:
- VMH ARTFR12: Flavin adenine dinucleotide reduced [mitochondrion] + Hexadecenoyl-CoA (n-C16:1CoA) [cytosol] => Flavin adenine dinucleotide oxidized [mitochondrion] + R group 1 Coenzyme A [cytosol]
